LtbR regulon
Corynebacterium kroppenstedtii DSM 44385, RegPrecise 3

Biological process: Tryptophan biosynthesis; Leucine biosynthesis
Regulator family: IclR
Regulator locus tag: ckrop_1212
Regulog: LtbR - Corynebacteriaceae
Regulator type: Transcription factor
Regulation mode: repressor
Size: 3 genes in 3 operons
Method: comparative genomics reconstruction; positions are relative to the first gene's start codon

Regulated operons:
- cg1658. Site: AATTCCATTATATGAGACT at -199 (score 5.2). Genes: cg1658 (ckrop_0883): Putative leucine permease.
- ilvC. Site: AATCTCACCCTATGATATG at -56 (score 4.5). Genes: ilvC (ckrop_1237): Ketol-acid reductoisomerase (EC 1.1.1.86).
- leuB. Site: TATCTCAGGATATGAAACT at -11 (score 4.4). Genes: leuB (ckrop_1234): 3-isopropylmalate dehydrogenase (EC 1.1.1.85).
